MNXR206762: reaction in the MetaNetX namespace

Reaction: 16(S)-hydroxy-18-oxo-18-CoA-LTE4 (MNXM1560436) = 16E-18-oxo-18-CoA-dinor-LTE4 (MNXM734378) + H2O (WATER)
Mass and charge balanced.
Compounds:
- 16(S)-hydroxy-18-oxo-18-CoA-LTE4 (MNXM1560436; vmhM:CE6226), C42H62N8O23P3S2, charge -5, SMILES CC(C)(COP(=O)(O)OP(=O)(O)OC[C@H]1O[C@@H](N2C=NC3=C(N)N=CN=C32)[C@@H](O)[C@H]1OP(=O)([O-])O)C(O)C([O-])=NCCC([O-])=NCCSC(=O)C[C@@H](O)CCC/C=C\C=C/C=C/[C@@H](SC[C@@H](N)C(=O)[O-])[C@@H](O)CCCC(=O)[O-]
- 16E-18-oxo-18-CoA-dinor-LTE4 (MNXM734378; biggM:CE6225), C42H60N8O22P3S2, charge -5, SMILES CC(C)(COP(=O)([O-])OP(=O)([O-])OC[C@H]1O[C@@H](N2C=NC3=C(N)N=CN=C32)[C@@H](O)[C@H]1OP(=O)([O-])[O-])C(O)C(=O)NCCC(=O)NCCSC(=O)/C=C/CCC/C=C\C=C\C=C\[C@@H](SC[C@@H]([NH3+])C(=O)[O-])[C@@H](O)CCCC(=O)[O-]
- H2O (WATER; mnx:WATER), H2O, charge 0, SMILES [H]O[H]

The same reaction in each source database:
- VMH RE3583X: Water + 16E-18-oxo-18-CoA-dinor-LTE4 => 16(S)-hydroxy-18-oxo-18-CoA-LTE4
